copper (N-2-hydroxyacetophenone)glycinate
Mus musculus, Comparative Toxicogenomics Database, MeSH C515714

Copper (N-2-hydroxyacetophenone)glycinate results in decreased expression of protein:
- Abcc1, Gstm1, Gstp1 (PMID 16289015)

Copper (N-2-hydroxyacetophenone)glycinate results in increased activity of protein:
- Cat (PMID 17107616)

Interactions in context:
- [copper (N-2-hydroxyacetophenone)glycinate results in decreased expression of ABCC1 protein] which results in increased susceptibility to Doxorubicin (PMID 16289015)
- copper (N-2-hydroxyacetophenone)glycinate promotes the reaction [Doxorubicin results in increased activity of CASP3 protein] (PMID 16289015)
- [copper (N-2-hydroxyacetophenone)glycinate results in decreased expression of GSTM1 protein] which results in increased susceptibility to Doxorubicin (PMID 16289015)
- [copper (N-2-hydroxyacetophenone)glycinate results in decreased expression of GSTP1 protein] which results in increased susceptibility to Doxorubicin (PMID 16289015)

Effects on cell and tissue processes:
- copper (N-2-hydroxyacetophenone)glycinate results in increased cell death, in Lung, Cell Line, Tumor (PMID 21409205)
- copper (N-2-hydroxyacetophenone)glycinate results in decreased cell population proliferation, in Lung, Cell Line, Tumor (PMID 21409205)
